MNXR186797: reaction in the MetaNetX namespace

Reaction: 3,15-diacetoxyscirpenol + Flavin + H2O = calonectrin + Reduced flavin + O2
Not balanced or not checked.
Compounds:
- 3,15-diacetoxyscirpenol (MNXM164190; metacycM:CPD-18412), C19H26O7, charge 0, SMILES CC(=O)OC[C@]12CCC(C)=C[C@H]1O[C@@H]1[C@H](OC(C)=O)[C@@H](O)[C@@]2(C)C12CO2
- Flavin (MNXM729101; seedM:cpd11630), C12H9N4O2*, charge 0, SMILES [*]N1C2=CC(C)=C(C)C=C2N=C2C(=O)NC(=O)N=C21
- H2O (WATER; mnx:WATER), H2O, charge 0, SMILES [H]O[H]
- calonectrin (MNXM727280; seedM:cpd32403), C19H26O6, charge 0, SMILES CC(=O)OC[C@]12CCC(C)=C[C@H]1O[C@@H]1[C@H](OC(C)=O)C[C@@]2(C)C12CO2
- Reduced flavin (MNXM728242; seedM:cpd21035), C12H11N4O2*, charge 0, SMILES [*]N1C2=CC(C)=C(C)C=C2NC2C(=O)NC(=O)N=C21
- O2 (MNXM735438; chebi:15379), O2, charge 0, SMILES O=O

The same reaction in each source database:
- ModelSEED rxn46301: O2 + Reduced flavin + calonectrin = H2O + H+ + Flavin + 3,15-diacetoxyscirpenol
